Reaction: CMP (MNXM1103302) + GD1b (MNXM727124) = GM1 (MNXM727106) + CMP-N-acetylneuraminate (MNXM728327)
Not balanced or not checked.
Compounds:
- CMP (MNXM1103302; chebi:60377), C9H12N3O8P, charge -2, SMILES NC1=NC(=O)N([C@@H]2O[C@H](COP(=O)([O-])[O-])[C@@H](O)[C@H]2O)C=C1
- GD1b (MNXM727124; keggG:G00115)
- GM1 (MNXM727106; keggG:G00110)
- CMP-N-acetylneuraminate (MNXM728327; keggG:G10616)

The same reaction in each source database:
- KEGG: CMP-N-acetylneuraminate + GM1 <=> CMP + GD1b

Names: alpha-N-acetylneuraminate alpha-2,8-sialyltransferase
EC numbers: 2.4.3.8 (alpha-N-acetylneuraminate alpha-2,8-sialyltransferase)
Source identifiers: KEGG R06005
MetaNetX MNXR148878
